CLN5 (ceroid-lipofuscinosis, neuronal 5)
Signalling relations curated in SPIKE. Organism: Homo sapiens.

Interacts with: KRT8 (Y2H) [PMID 17145710, 17353931]